One subsystem of rhto, a genome-scale metabolic model of Rhodotorula toruloides: 73 reactions and 22 genes.

- oleoyl-CoA + episterol ⇌ CoA + episteryl oleate in the endoplasmic reticulum membrane. acyl-CoA:sterol acyltransferase (oleoyl-CoA:episterol), ER membrane (EC 2.3.1.26), encoded by RHTO_00726. Included by getModelFromHomology
- oleoyl-CoA + ergosterol ⇌ CoA + ergosteryl oleate in the endoplasmic reticulum membrane. acyl-CoA:sterol acyltransferase (oleoyl-CoA:ergosterol), ER membrane (EC 2.3.1.26), encoded by RHTO_00726. Included by getModelFromHomology
- oleoyl-CoA + fecosterol ⇌ CoA + fecosteryl oleate in the endoplasmic reticulum membrane. acyl-CoA:sterol acyltransferase (oleoyl-CoA:fecosterol), ER membrane (EC 2.3.1.26), encoded by RHTO_00726. Included by getModelFromHomology
- oleoyl-CoA + lanosterol ⇌ CoA + lanosteryl oleate in the endoplasmic reticulum membrane. acyl-CoA:sterol acyltransferase (oleoyl-CoA:lanosterol), ER membrane (EC 2.3.1.26), encoded by RHTO_00726. Included by getModelFromHomology
- oleoyl-CoA + zymosterol ⇌ CoA + zymosteryl oleate in the endoplasmic reticulum membrane. acyl-CoA:sterol acyltransferase (oleoyl-CoA:zymosterol), ER membrane (EC 2.3.1.26), encoded by RHTO_00726. Included by getModelFromHomology
- palmitoleoyl-CoA(4-) + episterol ⇌ CoA + episteryl palmitoleate in the endoplasmic reticulum membrane. acyl-CoA:sterol acyltransferase (palmitoleoyl-CoA:episterol), ER membrane (EC 2.3.1.26), encoded by RHTO_00726. Included by getModelFromHomology
- palmitoleoyl-CoA(4-) + ergosterol ⇌ CoA + ergosteryl palmitoleate in the endoplasmic reticulum membrane. acyl-CoA:sterol acyltransferase (palmitoleoyl-CoA:ergosterol), ER membrane (EC 2.3.1.26), encoded by RHTO_00726. Included by getModelFromHomology
- palmitoleoyl-CoA(4-) + fecosterol ⇌ CoA + fecosteryl palmitoleate in the endoplasmic reticulum membrane. acyl-CoA:sterol acyltransferase (palmitoleoyl-CoA:fecosterol), ER membrane (EC 2.3.1.26), encoded by RHTO_00726. Included by getModelFromHomology
- palmitoleoyl-CoA(4-) + lanosterol ⇌ CoA + lanosteryl palmitoleate in the endoplasmic reticulum membrane. acyl-CoA:sterol acyltransferase (palmitoleoyl-CoA:lanosterol), ER membrane (EC 2.3.1.26), encoded by RHTO_00726. Included by getModelFromHomology
- palmitoleoyl-CoA(4-) + zymosterol ⇌ CoA + zymosteryl palmitoleate in the endoplasmic reticulum membrane. acyl-CoA:sterol acyltransferase (palmitoleoyl-CoA:zymosterol), ER membrane (EC 2.3.1.26), encoded by RHTO_00726. Included by getModelFromHomology
- ergosta-5,7,22,24(28)-tetraen-3beta-ol + H+ + NADPH → ergosterol + NADP(+) in the endoplasmic reticulum. C-s24 sterol reductase (EC 1.3.1.71), encoded by RHTO_07628. Included by getModelFromHomology
- (S)-2,3-epoxysqualene → lanosterol in the cytoplasm. lanosterol synthase (EC 5.4.99.7), encoded by RHTO_04192. Included by getModelFromHomology
- 2 H+ + lanosterol + 3 NADPH + 3 oxygen → 4,4-dimethyl-5alpha-cholesta-8,14,24-trien-3beta-ol + formate + 4 H2O + 3 NADP(+) in the cytoplasm. cytochrome P450 lanosterol 14-alpha-demethylase (NADP) (EC 1.14.13.70, 1.6.2.4), encoded by RHTO_03865 and RHTO_06309. Included by getModelFromHomology
- 4,4-dimethyl-5alpha-cholesta-8,14,24-trien-3beta-ol + H+ + NADPH → 14-demethyllanosterol + NADP(+) in the cytoplasm. C-14 sterol reductase (EC 1.3.1.70), encoded by RHTO_02033. Included by getModelFromHomology
- 14-demethyllanosterol + 3 H+ + 3 NADPH + 3 oxygen → 4beta-methylzymosterol-4alpha-carboxylic acid + 4 H2O + 3 NADP(+) in the cytoplasm. C-4 sterol methyl oxidase (4,4-dimethylzymosterol) (EC 1.14.13.72), encoded by RHTO_02642. Included by getModelFromHomology
- 4beta-methylzymosterol-4alpha-carboxylic acid + NAD → 3-dehydro-4-methylzymosterol + CO2 + H+ + NADH in the cytoplasm. C-3 sterol dehydrogenase (4-methylzymosterol) (EC 1.1.1.170), encoded by RHTO_01752 or RHTO_05176. Included by getModelFromHomology
- 3-dehydro-4-methylzymosterol + H+ + NADPH → 4alpha-methylzymosterol + NADP(+) in the cytoplasm. C-3 sterol keto reductase (4-methylzymosterol) (EC 1.1.1.270), encoded by RHTO_07171. Identified by MENECO to produce biomass components
- 4alpha-methylzymosterol + H+ + NADPH + oxygen → H2O + NADP(+) + zymosterol intermediate 1a in the cytoplasm. C-4 methyl sterol oxidase (EC 1.14.13.72), encoded by RHTO_02642. Included by getModelFromHomology
- NADP(+) + zymosterol intermediate 1c → CO2 + H+ + NADPH + zymosterol intermediate 2 in the cytoplasm. C-3 sterol dehydrogenase (EC 1.1.1.170), encoded by RHTO_01752 or RHTO_05176. Included by getModelFromHomology
- H+ + NADPH + zymosterol intermediate 2 → NADP(+) + zymosterol in the cytoplasm. C-3 sterol keto reductase (zymosterol) (EC 1.1.1.270), encoded by RHTO_07171. Identified by MENECO to produce biomass components
- S-adenosyl-L-methionine + zymosterol → fecosterol + H+ + S-adenosyl-L-homocysteine in the cytoplasm. S-adenosyl-methionine delta-24-sterol-c-methyltransferase (EC 2.1.1.41), encoded by RHTO_00856. Included by getModelFromHomology
- fecosterol → episterol in the cytoplasm. C-8 sterol isomerase (EC 5.-.-.-), encoded by RHTO_02709. Included by getModelFromHomology
- episterol + H+ + NADPH + oxygen → ergosta-5,7,24(28)-trien-3beta-ol + 2 H2O + NADP(+) in the cytoplasm. C-5 sterol desaturase (EC 1.14.19.20), encoded by RHTO_05229. Included by getModelFromHomology
- ergosta-5,7,24(28)-trien-3beta-ol + H+ + NADPH + oxygen → ergosta-5,7,22,24(28)-tetraen-3beta-ol + 2 H2O + NADP(+) in the cytoplasm. C-22 sterol desaturase (NADP) (EC 1.14.19.41), encoded by RHTO_01252. Included by getModelFromHomology
- H+ + NADPH + oxygen + zymosterol intermediate 1a → 2 H2O + NADP(+) + zymosterol intermediate 1b in the cytoplasm. C-4 methyl sterol oxidase (EC 1.14.13.72), encoded by RHTO_02642. Included by getModelFromHomology
- H+ + NADPH + oxygen + zymosterol intermediate 1b → H2O + NADP(+) + zymosterol intermediate 1c in the cytoplasm. C-4 methyl sterol oxidase (EC 1.14.13.72), encoded by RHTO_02642. Included by getModelFromHomology
- H+ + NADH + oxygen + squalene → (S)-2,3-epoxysqualene + H2O + NAD in the endoplasmic reticulum. squalene epoxidase (NAD) (EC 1.14.14.17), encoded by RHTO_01745. Included by getModelFromHomology
- H+ + NADPH + oxygen + squalene → (S)-2,3-epoxysqualene + H2O + NADP(+) in the endoplasmic reticulum. squalene epoxidase (NADP) (EC 1.14.14.17), encoded by RHTO_01745. Included by getModelFromHomology
- 2 farnesyl diphosphate + H+ + NADPH → 2 diphosphate + NADP(+) + squalene in the cytoplasm. squalene synthase (EC 2.5.1.21), encoded by RHTO_02590. Included by getModelFromHomology
- oleoyl-CoA + 1-acyl-sn-glycerol 3-phosphate (16:0) → CoA + phosphatidate (1-16:0, 2-18:1) in the lipid particle. 1-acyl-sn-glycerol-3-phosphate acyltransferase (1-16:0, 2-18:1), lipid particle (EC 2.3.1.51, 3.1.1.3), encoded by RHTO_06718. Included by getModelFromHomology
- oleoyl-CoA + 1-acyl-sn-glycerol 3-phosphate (16:1) → CoA + phosphatidate (1-16:1, 2-18:1) in the lipid particle. 1-acyl-sn-glycerol-3-phosphate acyltransferase (1-16:1, 2-18:1), lipid particle (EC 2.3.1.51, 3.1.1.3), encoded by RHTO_06718. Included by getModelFromHomology
- oleoyl-CoA + 1-acyl-sn-glycerol 3-phosphate (18:0) → CoA + phosphatidate (1-18:0, 2-18:1) in the lipid particle. 1-acyl-sn-glycerol-3-phosphate acyltransferase (1-18:0, 2-18:1), lipid particle (EC 2.3.1.51, 3.1.1.3), encoded by RHTO_06718. Included by getModelFromHomology
- oleoyl-CoA + 1-acyl-sn-glycerol 3-phosphate (18:1) → CoA + phosphatidate (1-18:1, 2-18:1) in the lipid particle. 1-acyl-sn-glycerol-3-phosphate acyltransferase (1-18:1, 2-18:1), lipid particle (EC 2.3.1.51, 3.1.1.3), encoded by RHTO_06718. Included by getModelFromHomology
- palmitoyl-CoA + diglyceride (1-16:0, 2-16:1) → CoA + triglyceride (1-16:0, 2-16:1, 3-16:0) in the endoplasmic reticulum membrane. diacylglycerol acyltransferase (1-16:0, 2-16:1, 3-16:0), ER membrane (EC 2.3.1.20, 2.3.1.22, 2.3.1.26), encoded by RHTO0S_04e04720g or RHTO_00726 or RHTO_01962. Included by getModelFromHomology
- palmitoyl-CoA + diglyceride (1-16:0, 2-18:1) → CoA + triglyceride (1-16:0, 2-18:1, 3-16:0) in the endoplasmic reticulum membrane. diacylglycerol acyltransferase (1-16:0, 2-18:1, 3-16:0), ER membrane (EC 2.3.1.20, 2.3.1.22, 2.3.1.26), encoded by RHTO0S_04e04720g or RHTO_00726 or RHTO_01962. Included by getModelFromHomology
- palmitoyl-CoA + diglyceride (1-16:1, 2-16:1) → CoA + triglyceride (1-16:1, 2-16:1, 3-16:0) in the endoplasmic reticulum membrane. diacylglycerol acyltransferase (1-16:1, 2-16:1, 3-16:0), ER membrane (EC 2.3.1.20, 2.3.1.22, 2.3.1.26), encoded by RHTO0S_04e04720g or RHTO_00726 or RHTO_01962. Included by getModelFromHomology
- palmitoyl-CoA + diglyceride (1-16:1, 2-18:1) → CoA + triglyceride (1-16:1, 2-18:1, 3-16:0) in the endoplasmic reticulum membrane. diacylglycerol acyltransferase (1-16:1, 2-18:1, 3-16:0), ER membrane (EC 2.3.1.20, 2.3.1.22, 2.3.1.26), encoded by RHTO0S_04e04720g or RHTO_00726 or RHTO_01962. Included by getModelFromHomology
- palmitoyl-CoA + diglyceride (1-18:0, 2-16:1) → CoA + triglyceride (1-18:0, 2-16:1, 3-16:0) in the endoplasmic reticulum membrane. diacylglycerol acyltransferase (1-18:0, 2-16:1, 3-16:0), ER membrane (EC 2.3.1.20, 2.3.1.22, 2.3.1.26), encoded by RHTO0S_04e04720g or RHTO_00726 or RHTO_01962. Included by getModelFromHomology
- palmitoyl-CoA + diglyceride (1-18:0, 2-18:1) → CoA + triglyceride (1-18:0, 2-18:1, 3-16:0) in the endoplasmic reticulum membrane. diacylglycerol acyltransferase (1-18:0, 2-18:1, 3-16:0), ER membrane (EC 2.3.1.20, 2.3.1.22, 2.3.1.26), encoded by RHTO0S_04e04720g or RHTO_00726 or RHTO_01962. Included by getModelFromHomology
- palmitoyl-CoA + diglyceride (1-18:1, 2-16:1) → CoA + triglyceride (1-18:1, 2-16:1, 3-16:0) in the endoplasmic reticulum membrane. diacylglycerol acyltransferase (1-18:1, 2-16:1, 3-16:0), ER membrane (EC 2.3.1.20, 2.3.1.22, 2.3.1.26), encoded by RHTO0S_04e04720g or RHTO_00726 or RHTO_01962. Included by getModelFromHomology
- palmitoyl-CoA + diglyceride (1-18:1, 2-18:1) → CoA + triglyceride (1-18:1, 2-18:1, 3-16:0) in the endoplasmic reticulum membrane. diacylglycerol acyltransferase (1-18:1, 2-18:1, 3-16:0), ER membrane (EC 2.3.1.20, 2.3.1.22, 2.3.1.26), encoded by RHTO0S_04e04720g or RHTO_00726 or RHTO_01962. Included by getModelFromHomology
- palmitoleoyl-CoA(4-) + diglyceride (1-16:0, 2-16:1) → CoA + triglyceride (1-16:0, 2-16:1, 3-16:1) in the endoplasmic reticulum membrane. diacylglycerol acyltransferase (1-16:0, 2-16:1, 3-16:1), ER membrane (EC 2.3.1.20, 2.3.1.22, 2.3.1.26), encoded by RHTO0S_04e04720g or RHTO_00726 or RHTO_01962. Included by getModelFromHomology
- palmitoleoyl-CoA(4-) + diglyceride (1-16:0, 2-18:1) → CoA + triglyceride (1-16:0, 2-18:1, 3-16:1) in the endoplasmic reticulum membrane. diacylglycerol acyltransferase (1-16:0, 2-18:1, 3-16:1), ER membrane (EC 2.3.1.20, 2.3.1.22, 2.3.1.26), encoded by RHTO0S_04e04720g or RHTO_00726 or RHTO_01962. Included by getModelFromHomology
- palmitoleoyl-CoA(4-) + diglyceride (1-16:1, 2-16:1) → CoA + triglyceride (1-16:1, 2-16:1, 3-16:1) in the endoplasmic reticulum membrane. diacylglycerol acyltransferase (1-16:1, 2-16:1, 3-16:1), ER membrane (EC 2.3.1.20, 2.3.1.22, 2.3.1.26), encoded by RHTO0S_04e04720g or RHTO_00726 or RHTO_01962. Included by getModelFromHomology
- palmitoleoyl-CoA(4-) + diglyceride (1-16:1, 2-18:1) → CoA + triglyceride (1-16:1, 2-18:1, 3-16:1) in the endoplasmic reticulum membrane. diacylglycerol acyltransferase (1-16:1, 2-18:1, 3-16:1), ER membrane (EC 2.3.1.20, 2.3.1.22, 2.3.1.26), encoded by RHTO0S_04e04720g or RHTO_00726 or RHTO_01962. Included by getModelFromHomology
- palmitoleoyl-CoA(4-) + diglyceride (1-18:0, 2-16:1) → CoA + triglyceride (1-18:0, 2-16:1, 3-16:1) in the endoplasmic reticulum membrane. diacylglycerol acyltransferase (1-18:0, 2-16:1, 3-16:1), ER membrane (EC 2.3.1.20, 2.3.1.22, 2.3.1.26), encoded by RHTO0S_04e04720g or RHTO_00726 or RHTO_01962. Included by getModelFromHomology
- palmitoleoyl-CoA(4-) + diglyceride (1-18:0, 2-18:1) → CoA + triglyceride (1-18:0, 2-18:1, 3-16:1) in the endoplasmic reticulum membrane. diacylglycerol acyltransferase (1-18:0, 2-18:1, 3-16:1), ER membrane (EC 2.3.1.20, 2.3.1.22, 2.3.1.26), encoded by RHTO0S_04e04720g or RHTO_00726 or RHTO_01962. Included by getModelFromHomology
- palmitoleoyl-CoA(4-) + diglyceride (1-18:1, 2-16:1) → CoA + triglyceride (1-18:1, 2-16:1, 3-16:1) in the endoplasmic reticulum membrane. diacylglycerol acyltransferase (1-18:1, 2-16:1, 3-16:1), ER membrane (EC 2.3.1.20, 2.3.1.22, 2.3.1.26), encoded by RHTO0S_04e04720g or RHTO_00726 or RHTO_01962. Included by getModelFromHomology
- palmitoleoyl-CoA(4-) + diglyceride (1-18:1, 2-18:1) → CoA + triglyceride (1-18:1, 2-18:1, 3-16:1) in the endoplasmic reticulum membrane. diacylglycerol acyltransferase (1-18:1, 2-18:1, 3-16:1), ER membrane (EC 2.3.1.20, 2.3.1.22, 2.3.1.26), encoded by RHTO0S_04e04720g or RHTO_00726 or RHTO_01962. Included by getModelFromHomology
- stearoyl-CoA + diglyceride (1-16:0, 2-16:1) → CoA + triglyceride (1-16:0, 2-16:1, 3-18:0) in the endoplasmic reticulum membrane. diacylglycerol acyltransferase (1-16:0, 2-16:1, 3-18:0), ER membrane (EC 2.3.1.20, 2.3.1.22, 2.3.1.26), encoded by RHTO0S_04e04720g or RHTO_00726 or RHTO_01962. Included by getModelFromHomology
- stearoyl-CoA + diglyceride (1-16:0, 2-18:1) → CoA + triglyceride (1-16:0, 2-18:1, 3-18:0) in the endoplasmic reticulum membrane. diacylglycerol acyltransferase (1-16:0, 2-18:1, 3-18:0), ER membrane (EC 2.3.1.20, 2.3.1.22, 2.3.1.26), encoded by RHTO0S_04e04720g or RHTO_00726 or RHTO_01962. Included by getModelFromHomology
- stearoyl-CoA + diglyceride (1-16:1, 2-16:1) → CoA + triglyceride (1-16:1, 2-16:1, 3-18:0) in the endoplasmic reticulum membrane. diacylglycerol acyltransferase (1-16:1, 2-16:1, 3-18:0), ER membrane (EC 2.3.1.20, 2.3.1.22, 2.3.1.26), encoded by RHTO0S_04e04720g or RHTO_00726 or RHTO_01962. Included by getModelFromHomology
- stearoyl-CoA + diglyceride (1-16:1, 2-18:1) → CoA + triglyceride (1-16:1, 2-18:1, 3-18:0) in the endoplasmic reticulum membrane. diacylglycerol acyltransferase (1-16:1, 2-18:1, 3-18:0), ER membrane (EC 2.3.1.20, 2.3.1.22, 2.3.1.26), encoded by RHTO0S_04e04720g or RHTO_00726 or RHTO_01962. Included by getModelFromHomology
- stearoyl-CoA + diglyceride (1-18:0, 2-16:1) → CoA + triglyceride (1-18:0, 2-16:1, 3-18:0) in the endoplasmic reticulum membrane. diacylglycerol acyltransferase (1-18:0, 2-16:1, 3-18:0), ER membrane (EC 2.3.1.20, 2.3.1.22, 2.3.1.26), encoded by RHTO0S_04e04720g or RHTO_00726 or RHTO_01962. Included by getModelFromHomology
- stearoyl-CoA + diglyceride (1-18:0, 2-18:1) → CoA + triglyceride (1-18:0, 2-18:1, 3-18:0) in the endoplasmic reticulum membrane. diacylglycerol acyltransferase (1-18:0, 2-18:1, 3-18:0), ER membrane (EC 2.3.1.20, 2.3.1.22, 2.3.1.26), encoded by RHTO0S_04e04720g or RHTO_00726 or RHTO_01962. Included by getModelFromHomology
- stearoyl-CoA + diglyceride (1-18:1, 2-16:1) → CoA + triglyceride (1-18:1, 2-16:1, 3-18:0) in the endoplasmic reticulum membrane. diacylglycerol acyltransferase (1-18:1, 2-16:1, 3-18:0), ER membrane (EC 2.3.1.20, 2.3.1.22, 2.3.1.26), encoded by RHTO0S_04e04720g or RHTO_00726 or RHTO_01962. Included by getModelFromHomology
- stearoyl-CoA + diglyceride (1-18:1, 2-18:1) → CoA + triglyceride (1-18:1, 2-18:1, 3-18:0) in the endoplasmic reticulum membrane. diacylglycerol acyltransferase (1-18:1, 2-18:1, 3-18:0), ER membrane (EC 2.3.1.20, 2.3.1.22, 2.3.1.26), encoded by RHTO0S_04e04720g or RHTO_00726 or RHTO_01962. Included by getModelFromHomology
- oleoyl-CoA + diglyceride (1-16:0, 2-16:1) → CoA + triglyceride (1-16:0, 2-16:1, 3-18:1) in the endoplasmic reticulum membrane. diacylglycerol acyltransferase (1-16:0, 2-16:1, 3-18:1), ER membrane (EC 2.3.1.20, 2.3.1.22, 2.3.1.26), encoded by RHTO0S_04e04720g or RHTO_00726 or RHTO_01962. Included by getModelFromHomology
- oleoyl-CoA + diglyceride (1-16:0, 2-18:1) → CoA + triglyceride (1-16:0, 2-18:1, 3-18:1) in the endoplasmic reticulum membrane. diacylglycerol acyltransferase (1-16:0, 2-18:1, 3-18:1), ER membrane (EC 2.3.1.20, 2.3.1.22, 2.3.1.26), encoded by RHTO0S_04e04720g or RHTO_00726 or RHTO_01962. Included by getModelFromHomology
- oleoyl-CoA + diglyceride (1-16:1, 2-16:1) → CoA + triglyceride (1-16:1, 2-16:1, 3-18:1) in the endoplasmic reticulum membrane. diacylglycerol acyltransferase (1-16:1, 2-16:1, 3-18:1), ER membrane (EC 2.3.1.20, 2.3.1.22, 2.3.1.26), encoded by RHTO0S_04e04720g or RHTO_00726 or RHTO_01962. Included by getModelFromHomology
- oleoyl-CoA + diglyceride (1-16:1, 2-18:1) → CoA + triglyceride (1-16:1, 2-18:1, 3-18:1) in the endoplasmic reticulum membrane. diacylglycerol acyltransferase (1-16:1, 2-18:1, 3-18:1), ER membrane (EC 2.3.1.20, 2.3.1.22, 2.3.1.26), encoded by RHTO0S_04e04720g or RHTO_00726 or RHTO_01962. Included by getModelFromHomology
- oleoyl-CoA + diglyceride (1-18:0, 2-16:1) → CoA + triglyceride (1-18:0, 2-16:1, 3-18:1) in the endoplasmic reticulum membrane. diacylglycerol acyltransferase (1-18:0, 2-16:1, 3-18:1), ER membrane (EC 2.3.1.20, 2.3.1.22, 2.3.1.26), encoded by RHTO0S_04e04720g or RHTO_00726 or RHTO_01962. Included by getModelFromHomology
- oleoyl-CoA + diglyceride (1-18:0, 2-18:1) → CoA + triglyceride (1-18:0, 2-18:1, 3-18:1) in the endoplasmic reticulum membrane. diacylglycerol acyltransferase (1-18:0, 2-18:1, 3-18:1), ER membrane (EC 2.3.1.20, 2.3.1.22, 2.3.1.26), encoded by RHTO0S_04e04720g or RHTO_00726 or RHTO_01962. Included by getModelFromHomology
- oleoyl-CoA + diglyceride (1-18:1, 2-16:1) → CoA + triglyceride (1-18:1, 2-16:1, 3-18:1) in the endoplasmic reticulum membrane. diacylglycerol acyltransferase (1-18:1, 2-16:1, 3-18:1), ER membrane (EC 2.3.1.20, 2.3.1.22, 2.3.1.26), encoded by RHTO0S_04e04720g or RHTO_00726 or RHTO_01962. Included by getModelFromHomology
- oleoyl-CoA + diglyceride (1-18:1, 2-18:1) → CoA + triglyceride (1-18:1, 2-18:1, 3-18:1) in the endoplasmic reticulum membrane. diacylglycerol acyltransferase (1-18:1, 2-18:1, 3-18:1), ER membrane (EC 2.3.1.20, 2.3.1.22, 2.3.1.26), encoded by RHTO0S_04e04720g or RHTO_00726 or RHTO_01962. Included by getModelFromHomology
- ergosteryl palmitoleate + H2O → ergosterol + H+ + palmitoleate in the lipid particle. ergosteryl ester hydrolase (16:1), lipid particle (EC 3.1.1.13), encoded by RHTO_01062. Included by getModelFromHomology
- H2O + ergosteryl oleate → ergosterol + H+ + oleate in the lipid particle. ergosteryl ester hydrolase (18:1), lipid particle (EC 3.1.1.13), encoded by RHTO_01062. Included by getModelFromHomology
- triglyceride (1-16:0, 2-16:1, 3-16:0) + H2O → H+ + palmitate + diglyceride (1-16:0, 2-16:1) in the lipid particle. TAG lipase (1-16:0, 2-16:1, 3-16:0), lipid particle (EC 3.1.1.-, 3.1.1.3), encoded by RHTO_00361. Included by getModelFromHomology
- H2O + phosphatidylethanolamine (1-16:0, 2-16:1) → H+ + palmitoleate + 1-acylglycerophosphoethanolamine (16:0) in the lipid particle. PE phospholipase A2 (1-16:0, 2-16:1), lipid particle (EC 3.1.1.3), encoded by RHTO_03931. Identified from homology, manual curation
- H2O + phosphatidylethanolamine (1-16:1, 2-16:1) → H+ + palmitoleate + 1-acylglycerophosphoethanolamine (16:1) in the lipid particle. PE phospholipase A2 (1-16:1, 2-16:1), lipid particle (EC 3.1.1.3), encoded by RHTO_03931. Identified from homology, manual curation
- H2O + phosphatidylethanolamine (1-18:0, 2-16:1) → H+ + palmitoleate + 1-acylglycerophosphoethanolamine (18:0) in the lipid particle. PE phospholipase A2 (1-18:0, 2-16:1), lipid particle (EC 3.1.1.3), encoded by RHTO_03931. Identified from homology, manual curation
- H2O + phosphatidylethanolamine (1-18:1, 2-16:1) → H+ + palmitoleate + 1-acylglycerophosphoethanolamine (18:1) in the lipid particle. PE phospholipase A2 (1-18:1, 2-16:1), lipid particle (EC 3.1.1.3), encoded by RHTO_03931. Identified from homology, manual curation
- H2O + phosphatidylethanolamine (1-16:1, 2-18:1) → H+ + oleate + 1-acylglycerophosphoethanolamine (16:1) in the lipid particle. PE phospholipase A2 (1-16:1, 2-18:1), lipid particle (EC 3.1.1.3), encoded by RHTO_03931. Identified from homology, manual curation

Genes: RHTO_00726, RHTO_02033, RHTO_01252, RHTO_01752, RHTO_05176, RHTO_07171, RHTO_02642, RHTO_05229, RHTO_02709, RHTO_07628, RHTO_03865, RHTO_06309, RHTO_04192, RHTO_00856, RHTO_01745, RHTO_02590, RHTO_06718, RHTO0S_04e04720g, RHTO_01962, RHTO_01062, RHTO_00361, RHTO_03931

Subsystem: Steroid biosynthesis